Pathway figure: Chinese Herbal Medicine Alleviates Myocardial Ischemia/Reperfusion Injury by Regulating Endoplasmic Reticulum Stress
Paper: Chinese Herbal Medicine Alleviates Myocardial Ischemia/Reperfusion Injury by Regulating Endoplasmic Reticulum Stress. Wu-Lin Liang, et al. Evid Based Complement Alternat Med. 2021;2021:4963346. PMC8670943, F1
Automatic matches of the figure's words to Homo sapiens gene names (unchecked): CHAD, EIF2A, ATF4
Automatic matches of the figure's words to Mus musculus gene names (unchecked): Chad, Eif2a, Atf4, gri

Caption: UPR signaling pathway. With ER stress, GRP78 dissociates from three ER transmembrane sensors—IRE1, PERK, and ATF6—to allow their activation. Active IRE1 cleaves the mRNA encoding XBP1 to produce activated XBP1s, which enters the nucleus and induces the transcription of UPR target genes. Active PERK phosphorylates eIF2α to inhibit protein synthesis while upregulating ATF4 to active the UPR target genes. ATF4 also induces GADD34 to dephosphorylate eIF2α. ATF6 is hydrolyzed in the Golgi to produce an active fragment that enters into the nucleus to induce expression of UPR target genes.
